POLR2A (RNA polymerase II subunit A)
Homo sapiens, PhosphoSitePlus regulatory sites

Protein type: EC 2.7.7.48; EC 2.7.7.6; Nucleotide Metabolism - purine; Nucleotide Metabolism - pyrimidine; Transcription initiation complex; Transferase
UniProt: P24928

Modified sites with a known effect (9):
- K1268 ubiquitylation: IMNSDENkMQEEEEV | domain RNA_pol_Rpb1_5; RNA_pol_Rpb1_7 | function: intracellular localization | process: DNA repair, induced; transcription, induced | note: ATPase activity to push Pol II backward and enable DNA repair, Pol II may resume transcription after DNA repair | PMID 32142649; 34108663; 34526721
- T1525 phosphorylation: TPWNQGAtPAYGAWS | function: molecular association, regulation | process: transcription, induced | protein binding: SPT6 (induced) | PMID 30135578
- T1540 phosphorylation: PSVGSGMtPGAAGFS | function: molecular association, regulation | process: transcription, induced | protein binding: SPT6 (induced) | PMID 30135578
- S1616 phosphorylation: TPQSPSYsPTSPSYS | domain RNA_pol_Rpb1_R | function: molecular association, regulation; intracellular localization; enzymatic activity, inhibited; enzymatic activity, induced | process: cell cycle regulation; DNA repair, induced; RNA splicing, altered; transcription, induced; transcription, altered; transcription, inhibited | protein binding: CABIN1 (induced); HIRA (induced); INTS11 (induced); TOP1 (disrupted); TAF15 (disrupted); CTDSP1 (induced); SMN (induced); UBN1 (induced) | other binding: DNA (induced) | PMID 10995388; 11425311; 16641292; 17157258; 17259211; 18079403; 18757415; 20434984; 20457598; 20880846; 21070967; 22012619; 22195966; 23249733; 25470060; 25561469; 25620562; 26279188; 26527278; 26588990; 26700805; 27058666; 27068475; 32133046; 32929202; 34608337; 37661406; 38365788
- T1618 O-GlcNAc: QSPSYSPtSPSYSPT | domain RNA_pol_Rpb1_R | function: enzymatic activity, inhibited | note: glycosylation inhibits activity of CDK7 (CAK) | PMID 11425311
- S1619 phosphorylation: SPSYSPTsPSYSPTS | domain RNA_pol_Rpb1_R | function: protein degradation; molecular association, regulation; intracellular localization; enzymatic activity, inhibited; enzymatic activity, induced | process: apoptosis, induced; transcription, induced; transcription, altered; transcription, inhibited | protein binding: SH2BP1 (induced); CTDSP1 (induced); TAF15 (disrupted); CABIN1 (induced); UBN1 (induced); HIRA (induced) | other binding: DNA (induced) | PMID 10886368; 10995388; 11425311; 16641292; 17157258; 17259211; 18066052; 18079403; 19901026; 20434984; 20880846; 21159777; 22195966; 25023704; 25561469; 25620562; 26588990; 27099314; 32133046; 32929202; 34608337; 38365788
- S1621 phosphorylation: SYSPTSPsYSPTSPS | domain RNA_pol_Rpb1_R | function: molecular association, regulation; phosphorylation | process: transcription, induced; transcription, altered | protein binding: INTS11 (induced); POLR1B (induced) | note: transcription of small nuclear RNA genes; snRNA expression and processing, decrease in S1616 phosphorylation; phosphorylation correlated with transcription | PMID 18079403; 18079404; 19901026; 20457598; 22137580
- R1810 dimethylation: SYSPSSPrYTPQSPT | domain RNA_pol_Rpb1_R | function: molecular association, regulation | process: transcription, induced; transcription, inhibited | protein binding: SMN (induced); TDRD3 (induced) | PMID 21454787; 26700805
- K1838 acetylation: SYSPASPkYTPTSPS | process: transcription, induced | note: RCOR1 represses transcription by deacetylation of K1838 | PMID 35322029
